MNXR103265: Phosphoserine phosphatase D serine

Reaction: O-phospho-D-serine + H2O = D-serine + phosphate
Mass and charge balanced.
EC numbers: 3.1.3.3 (phosphoserine phosphatase)

The same reaction in each source database:
- BiGG PSP_D (Phosphoserine phosphatase D serine): Phosphate + D-Serine = H2O H2O + D-O-Phosphoserine
- KEGG R02853 (D-O-phosphoserine phosphohydrolase): O-Phospho-D-serine + H2O <=> D-Serine + Orthophosphate
- Rhea 24873: O-phospho-D-serine + H2O = D-serine + phosphate
- SABIO-RK 2717: H2O + D-O-Phosphoserine = Phosphate + D-Serine
- ModelSEED rxn02046 (D-O-Phosphoserine phosphohydrolase; R02853; phosphoserine phosphatase (D-serine); phosphoserinephosphatase-D-serine): H2O + D-O-Phosphoserine = Phosphate + D-Serine
- VMH PSP_D: Water + D-O-Phosphoserine => hydrogenphosphate + D-serine
